Organism: Homo sapiens
Source: UniProt tissue, tissue

Members (7):
- CLDN17, CNNM2, DSTYK, FXYD2, KCNJ10, PKD2, STC1

Category: Distal convoluted tubule